Reaction: 0.5 O2 + 2-Nitropropane <-> Acetone + Nitrite (SABIO-RK)
MetaNetX Reaction: MNXR172934

Also curated for: Aspergillus niger EC 1.13.12.16 nitronate monooxygenase (PMID 6149727); Neurospora crassa EC 1.13.12.16 nitronate monooxygenase (PMID 15582992); Neurospora crassa EC 1.13.12.16 nitronate monooxygenase (PMID 9501443); Williopsis mrakii EC 1.13.12.16 nitronate monooxygenase (PMID 6149727).